A KEGG ortholog group

Functional classification:
- KEGG Orthology (KO) > Brite Hierarchies > Protein families: genetic information processing > Chromosome and associated proteins
- Chromosome and associated proteins > Eukaryotic type > Chromatin remodeling factors > Other chromatin remodeling factors

The ortholog described above: zinc finger protein 827
KEGG ortholog K27104
Symbol: ZNF827

Genes in model organisms:
- Homo sapiens (human): ZNF827
- Mus musculus (house mouse): Zfp827
- Rattus norvegicus (rat): Zfp827
- Danio rerio (zebrafish): znf827

Cross-references:
- GO: 0120325

References:
- Conomos D et al. NuRD-ZNF827 recruitment to telomeres creates a molecular scaffold for homologous recombination. Nat Struct Mol Biol 21:760-70 (2014) PMID:25150861
